molecular and systemic anti-aging effects of physical exercise therapy
Physical exercise therapy as an anti-aging strategy for osteosarcopenia: a narrative review. Ting ting Liu, et al. Front Aging. 2026 May 28;7(NA). PMC13253971, F4

molecular and systemic anti-aging effects of physical exercise therapy. The abbreviations in the figure mean Nicotinamide adenine dinucleotide (NAD). Adenosine Triphosphate (ATP). Sirtuin 1 (SIRT1). Mitochondrial transcription factor A(TFAM). Nuclear respiratory factor 1/2 (NRF1/2). Mitochondrial DNA (mtDNA). Oxidative phosphorylation (OXPHOS). Superoxide dismutase (SOD). Catalase (CAT). Glutathione peroxidase (GPx). Reactive oxygen species (ROS). Glucose transporter type 4 (GLUT4). Interleukin 1 beta (IL-1β). Extracellular matrix (ECM). Activating transcription factor 4 (ATF4). Endoplasmic reticulum stress (ER stress). RNA sequencing (RNA-seq). Senescence-associated secretory phenotype (SASP). Schematic overview of the effects of physical exercise on skeletal muscle, bone, and systemic metabolism. Increased energy expenditure elevates the NAD+/NADH ratio, activating the SIRT1/AMPK/PGC-1α signaling pathway. This cascade promotes mitochondrial biogenesis, enhances oxidative phosphorylation, and upregulates antioxidant enzymes, leading to improved energy metabolism, reduced oxidative stress, and decreased cellular senescence. In skeletal muscle, physical exercise induces fiber-type transition, increases mitochondrial density and energy efficiency, enhances GLUT4 translocation and glucose uptake, reduces lipogenesis and fat accumulation, and boosts antioxidant defense. In bone, physical exercise suppresses IL-1β-mediated inflammation, increases osteoblast activity, and reduces senescence and bone damage, promoting bone formation. Systemic and metabolic benefits include improved insulin sensitivity, lower blood glucose, reduced adiposity, and decreased lipid accumulation. Transcriptomic changes after resistance training show upregulation of ECM genes, chemokines, and leukocyte migration-related genes, alongside downregulation of ATF4, SASP-related genes, and pro-inflammatory pathways. Long-term physical exercise in aging elevates SIRT1 and PGC-1α proteins, reduces muscle fat deposition and mitochondrial DNA mutations, and mitigates sarcopenia and aging phenotypes

Automatic matches of the figure's words to Homo sapiens gene names (unchecked): SIRT1, TFAM, NRF1, CAT, ATF4
